microRNA: hsa-miR-604
Species: Homo sapiens
Database: miRTarBase
Content: experimentally tested microRNA to target interactions; genes are those of the organism named

Weak evidence from HITS-CLIP, PMID 19536157 (3):
- ZNF85 (zinc finger protein 85)
- RAD50 (RAD50 double strand break repair protein)
- NIPBL (NIPBL cohesin loading factor)

Weak evidence from HITS-CLIP, PMID 23313552 (1):
ZNF33A

Weak evidence from HITS-CLIP, PMID 23824327 (4):
FBXW8, PSD4, SRRM4, ZNF610

Weak evidence from HITS-CLIP, PMID 27418678 (1):
- NCOA1 (nuclear receptor coactivator 1)

Weak evidence from PAR-CLIP, PMID 20371350 (5):
- PEDS1 (plasmanylethanolamine desaturase 1)
- UBE2V1 (ubiquitin conjugating enzyme E2 V1)
- PTBP1 (polypyrimidine tract binding protein 1)
- PEDS1-UBE2V1 (PEDS1-UBE2V1 readthrough)
- SECISBP2L (SECIS binding protein 2 like)

Weak evidence from PAR-CLIP, PMID 22012620 (3):
- CCN1 (cellular communication network factor 1)
- SLC1A7 (solute carrier family 1 member 7)
- TRIM4 (tripartite motif containing 4)

Weak evidence from PAR-CLIP, PMID 22100165 (1):
- SGCD (sarcoglycan delta)

Weak evidence from PAR-CLIP, PMID 23446348 (4):
SV2B HNRNPF GIGYF1 IL5

Weak evidence from PAR-CLIP, PMID 23592263 (9):
DAB2, GPRIN1, IRAG1, MAZ, MSI1, SLC25A25, STK11, TMED10, ZNF644

Weak evidence from PAR-CLIP, PMID 24398324 (2):
- PIAS4 (protein inhibitor of activated STAT 4)
- POU3F3 (POU class 3 homeobox 3)

Weak evidence from PAR-CLIP, PMID 26701625 (6):
- SENP2 (SUMO specific peptidase 2)
- ZNF609 (zinc finger protein 609)
- LMNB2 (lamin B2)
- SLC7A5 (solute carrier family 7 member 5)
- SDHAF2 (succinate dehydrogenase complex assembly factor 2)
- NFIX (nuclear factor I X)
